Possible Homo sapiens genes, matched automatically to the figure's text: GAS5, CDK4, CDK6, CCND1, NUF2, HOTAIR, GDF15, HOTTIP, AURKA, WDR5, MALAT1, SOX2, H19, HMGA2
Possible Mus musculus genes, matched automatically to the figure's text: Gas5, Cdk4, Cdk6, Ccnd1, Nuf2, Hotair, Gdf15, Hottip, Aurka, Wdr5, Malat1, Sox2, H19, Hmga2

Caption: a. The expression of GAS5 is decreased and regulates cell proliferation. b. NUF2 up-regulates lncRNA AF339813. LncRNA AF 339813 regulates apoptosis and cell cycle. LncRNA AF339813 regulates apoptosis via mitochondrial and caspase pathways. LncRNA AF339813 regulates cell cycle through cyclin D1 and CDK4/CDK6. c. HOTAIR is physically combined with PRC2, which increases cell proliferation and decreases apoptosis through GDF15. d. Similar to HOTAIR, HOTTIP is combined with protein WDR5 and then regulates cell growth and cell cycle, but the mechanism is complex. e. MALAT-1 promotes EMT, PC cell growth and proliferation (not shown). Besides, MALAT-1 maintains stemness by regulating Sox2. f. As a molecular sponge, H19 antagonizes let-7 and increases EMT through HMGA2 pathway. g. ENST000000480739 facilitates PC invasion and metastasis through OS-9/HIF-1 pathway.
Paper: LncRNAs in pancreatic cancer. Xiaoyi Huang, et al. Oncotarget. 2016 Aug 30;7(35):57379-57390. PMC5302996, F1
Pathway figure: LncRNAs in pancreatic cancer
